Curated chemical-gene interactions, Comparative Toxicogenomics Database
Organism: Mus musculus

Effects on cell and tissue processes:
- [Dextran Sulfate affects alkaloid metabolic process] which results in increased abundance of the compound, in Testis (PMID 35093514)

Compound: lupinine (MeSH C015971)
